MNXR118802: reaction in the MetaNetX namespace

Reaction: D-glucose (MNXM1364061) + (20S)-protopanaxadiol (MNXM727267) = (20S)-ginsenoside Rh2 (MNXM18064) + H2O (WATER)
Mass and charge balanced.
Compounds:
- D-glucose (MNXM1364061; chebi:4167), C6H12O6, charge 0, SMILES OC[C@H]1OC(O)[C@H](O)[C@@H](O)[C@@H]1O
- (20S)-protopanaxadiol (MNXM727267; chebi:75950), C30H52O3, charge 0, SMILES CC(C)=CCC[C@](C)(O)[C@H]1CC[C@]2(C)[C@@H]1[C@H](O)C[C@@H]1[C@@]3(C)CC[C@H](O)C(C)(C)[C@@H]3CC[C@]12C
- (20S)-ginsenoside Rh2 (MNXM18064; chebi:77147), C36H62O8, charge 0, SMILES CC(C)=CCC[C@](C)(O)[C@H]1CC[C@]2(C)[C@@H]1[C@H](O)C[C@@H]1[C@@]3(C)CC[C@H](O[C@@H]4O[C@H](CO)[C@@H](O)[C@H](O)[C@H]4O)C(C)(C)[C@@H]3CC[C@]12C
- H2O (WATER; mnx:WATER), H2O, charge 0, SMILES [H]O[H]

The same reaction in each source database:
- MetaCyc RXN-14615: (20S)-ginsenoside Rh2 + H2O => (20S)-protopanaxadiol + D-glucopyranose
- ModelSEED rxn48212: H2O + ginsenoside Rh2 = D-Glucose + Protopanaxadiol
